EDN1 (endothelin 1)
Signalling relations curated in SPIKE. Organism: Homo sapiens.

Upstream: GAPDH inhibits (-) EDN1. mRNA stability [Rodr?guez-Pascual 2008, PMID 18809573]
Upstream: HIF-1 activates (+) EDN1 by transcription regulation [Hirota 2002, PMID 14517667]
Interacts with: EDNRA (IP) [PMID 16713569]; EDNRB (IP) [PMID 16713569]; COPS6 (IP) [PMID 16169070, 16713569]; UBQLN4 (IP) [PMID 16713569]; NPPC (IP) [PMID 16713569]; BAG6 (IP) [PMID 16169070, 16713569]; ADM (IP) [PMID 16713569]